Pathway figure: Cross talk between metformin, androgens, and IGF system and molecular mechanisms of metformin inhibitory effects
Paper: Metformin Inhibits Androgen-Induced IGF-IR Up-Regulation in Prostate Cancer Cells by Disrupting Membrane-Initiated Androgen Signaling. Roberta Malaguarnera, et al. Endocrinology. 2014 Apr;155(4):1207-1221. PMC3959597, F7
Candidate Homo sapiens genes, from OCR of the figure and alias matching: SRC, AR, MTOR

Caption: Cross talk between metformin, androgens, and IGF system and molecular mechanisms of metformin inhibitory effects. In prostate cancer cells, androgens up-regulate IGF-IR by inducing CREB transcriptional activation through membrane-initiated activation of the Src/MAPK/phosphoinositide 3-kinase (PI3K) pathway. The molecular mechanisms by which metformin may disrupt this androgen effect include: 1) inhibition of androgen-induced TORC2 dephosphorylation and nuclear translocation with consequent reduction in CREB/TORC2 complex transcription activity; 2) inhibition of mTOR/p70S6K signaling, partially through the AMPK and REDD1 pathways; and 3) Disruption of AR/c-Src interaction and inhibition of AR phosphorylation. Ras, rat sarcoma; Raf, rapidly accelerated fibrosarcoma; Mek, mitogen-activated protein kinase kinase.
